Curated chemical-gene interactions, Comparative Toxicogenomics Database
Organism: Rattus norvegicus

Interactions in context:
- [cadmium acetate results in increased activity of ALAD protein] which results in increased chemical synthesis of the compound (PMID 21360559)
- [Zinc Acetate results in increased activity of ALAD protein] which results in increased chemical synthesis of the compound (PMID 21360559)

Compound: Porphobilinogen (MeSH D011162)
